Trac: innate immunity interactions
Curated in InnateDB. Organism: Mus musculus.

- Atf2 physically associates with Trac enhancer (physical association; Trac DNA). chromatin immunoprecipitation assay, thymocyte, PMID 19596981
- Creb1 physically associates with Trac enhancer (physical association; Trac DNA). chromatin immunoprecipitation assay, thymocyte, PMID 19596981
- Crebbp physically associates with Trac enhancer (physical association; Trac DNA). chromatin immunoprecipitation assay, thymocyte, PMID 19596981
- Ep300 physically associates with Trac enhancer (physical association; Trac DNA). chromatin immunoprecipitation assay, thymocyte, PMID 19596981
- Ets1 physically associates with Trac enhancer (physical association; Trac DNA). chromatin immunoprecipitation assay, thymocyte, PMID 19596981
- Fli1 physically associates with Trac enhancer (physical association; Trac DNA). chromatin immunoprecipitation assay, thymocyte, PMID 19596981
- Gata3 physically associates with Trac enhancer (physical association; Trac DNA). chromatin immunoprecipitation assay, thymocyte, PMID 19596981
- Tcf12 physically associates with Trac enhancer (physical association; Trac DNA). chromatin immunoprecipitation assay, thymocyte, PMID 19596981
- Tcf3 physically associates with Trac enhancer (physical association; Trac DNA). chromatin immunoprecipitation assay, thymocyte, PMID 19596981